Compound: S-(2-Chloroacetyl)glutathione
KEGG compound C14864

[Properties]
* Formula: C12H18ClN3O7S
* Exact mass: 383.0554
* Mol weight: 383.81

[Reactions]
* Chloroacetyl chloride + Glutathione <=> S-(2-Chloroacetyl)glutathione + Hydrochloric acid (R07093, EC 2.5.1.18)

[Pathways]
* Metabolism of xenobiotics by cytochrome P450 (map00980)

[Cross-references]
* CAS: 113668-38-5
* PubChem: 17395862
* ChEBI: 34959
* NIKKAJI: J755.658F
